Dnajc11 (MGI:MGI:2443386)
Organism: Mus musculus
Type: Gene Ontology causal activity model

Other statements:
- Dnajc11 (located in mitochondrial inner membrane) [high throughput direct assay: PMID 12865426]
- Dnajc11 (located in mitochondrion) [high throughput direct assay: PMID 18614015]